# Thymidylate kinase (DTYMK, UniProt P23919)

Organism: Homo sapiens
EC: 2.7.4.9

## Reactions catalysed
Zidovudine monophosphate + Adenosine triphosphate => Zidovudine diphosphate + Adenosine diphosphate

## Function
Catalyzes the conversion of dTMP to dTDP.